MNXR199596: reaction in the MetaNetX namespace

Reaction: 6-deoxo-28-nortyphasterol (MNXM1376326) + a reduced flavin (MNXM728238) + O2 (MNXM735438) = 6-deoxo-28-norcastasterone (MNXM1376329) + an oxidized flavin (MNXM729100) + H2O (WATER)
Not balanced or not checked.
Compounds:
- 6-deoxo-28-nortyphasterol (MNXM1376326; chebi:188992), C27H48O3, charge 0, SMILES CC(C)C[C@@H](O)[C@H](O)[C@@H](C)[C@H]1CC[C@H]2[C@@H]3CC[C@H]4C[C@H](O)CC[C@]4(C)[C@H]3CC[C@]12C
- a reduced flavin (MNXM728238; chebi:62787), C12H11N4O2*, charge 0, SMILES [*]N1C2=CC(C)=C(C)C=C2NC2=C1NC(=O)NC2=O
- O2 (MNXM735438; chebi:15379), O2, charge 0, SMILES O=O
- 6-deoxo-28-norcastasterone (MNXM1376329; chebi:188995), C27H48O4, charge 0, SMILES CC(C)C[C@@H](O)[C@H](O)[C@@H](C)[C@H]1CC[C@H]2[C@@H]3CC[C@H]4C[C@H](O)[C@H](O)C[C@]4(C)[C@H]3CC[C@]12C
- an oxidized flavin (MNXM729100; chebi:60531), C12H8N4O2*, charge -1, SMILES [*]N1C2=CC(C)=C(C)C=C2N=C2C(=O)[N-]C(=O)N=C21
- H2O (WATER; mnx:WATER), H2O, charge 0, SMILES [H]O[H]
EC numbers: 1.14.14.M54

The same reaction in each source database:
- MetaCyc RXN-22861: 6-deoxo-28-nortyphasterol + dioxygen + a reduced [NADPH-hemoprotein reductase] => 6-deoxo-28-norcastasterone + H2O + an oxidized [NADPH-hemoprotein reductase]
